etrolizumab
Type: antibody

Targets:
integrin α4β7 [ITGA4|ITGB7] (inhibitor, binding, selective; pIC50 10.1; human)
integrin αEβ7 [ITGAE|ITGB7] (antibody, inhibition; human; PMID 21232034)
integrin, beta 7 subunit [ITGB7] (antibody, binding, selective; human; PMID 21232034)